Candidate Homo sapiens genes, from OCR of the figure and alias matching: HMGCR, RHO, PDE8B, DHCR7, HSD3B7, LDLR, PCSK9, LDLRAP1, INSIG2

Caption: A, Schematic representation of the mevalonate pathway of cholesterol biosynthesis and biotransformation. Genes that are upregulated in response to KLK5 are denoted in red and downregulated genes in green. To generate an interaction network with IPA, a subset of the identified genes was selected based on their predicted functions in cholesterol and lipid metabolism (B) or genes predicted to be regulated by SREBF1 and SREBF2 (C). D, SREBF1 is activated in KLK5-expressing cells as confirmed here by RT-PCR, while the expression of INSIG2 was unaltered. E, SREBP1 is induced in KLK5-expressing cells as confirmed here by Western blotting.
Paper: The KLK5 protease suppresses breast cancer by repressing the mevalonate pathway. Georgios Pampalakis, et al. Oncotarget. 2014 May;5(9):2390-2403. PMC4058013, Figure 3
Pathway figure: KLK5 protease suppresses breast cancer by repressing the mevalonate pathway
